Possible Homo sapiens genes, matched automatically to the figure's text: RHOA, EGFL7

Caption: CASZ1 functions by binding to an intronic element within the Egfl7 locus to activate proper levels of Egfl7 in endothelial cells. EGFL7 is then secreted to the extracellular matrix (ECM) where it likely binds cell-surface receptors which signal downstream to activate RhoA expression. Consequently, RhoA signaling modulates endothelial cell behaviors such as adhesion and contractility to promote vessel assembly and morphogenesis.
Paper: CASZ1 Promotes Vascular Assembly and Morphogenesis Through the Direct Regulation of an EGFL7/RhoA-mediated pathway. Marta S. Charpentier, et al. Dev Cell. ;25(2):132-143. PMC3641863, F7
Pathway figure: CASZ1 Promotes Vascular Assembly and Morphogenesis Through the Direct Regulation of an EGFL7/RhoA-mediated pathway
